Type: protein
Organism: Homo sapiens

Curated causal relations that act on it:
propionic acid (chemical) up-regulates the activity of [this protein] by chemical activation.
  Evidence (PMID 31160049; Homo sapiens, HEK-293A cell; Ligand-GPCR dataset): Here we systematically quantified ligand-induced interactions between 148 GPCRs and all 11 unique G alpha subunit C-termini. For each receptor, we probed chimeric G alpha subunit activation via a transforming growth factor-alpha (TGF alpha) shedding response in HEK293 cells lacking endogenous Gq/11- and G12/13- signaling.   We defined positive coupling if any member of the subfamily scored LogRAi ≥ -1 and negative coupling if all of the members scored LogRAi < -1 (Figure 3A-B). ROC analysis gives AUC = 0.78 (Figure S4A) when considering high-confidence known coupling data and suggested a threshold of LogRAi ≥ -1.0 for defining true couplings.   The score associated to this interaction has a LogRAi ≥ -1.0.

Regulated entity: FFAR2
Identifier: O15552
Protein name: Free fatty acid receptor 2